Relations of Homo sapiens MAP3K21 in INOH, through Pathway Commons
These relations were computed from reaction records, so a cited paper may support only one of the underlying steps. Where INOH names a whole class, such as kinases, every member is listed, tested or not.

MAP3K21 changes the state of AKT1 [PMID 13678960, 15996891, 16303314]; AKT2 [PMID 13678960, 15996891, 16303314]; AKT3 [PMID 13678960, 15996891, 16303314].
MAP3K21 controls phosphorylation of AKT1 [PMID 15996891, 16303314]; AKT2 [PMID 15996891, 16303314]; AKT3 [PMID 15996891, 16303314].